RFC1 (SGD:S000005743)
GO-CAM causal activity model. Organism: Saccharomyces cerevisiae S288C.

Annotated activities:
- RFC1 acts in leading strand elongation [PMID 1346062]
- RFC1 acts in DNA repair [PMID 8770585]
- RFC1 acts in mitotic cell cycle [PMID 6749599]
- RFC1 acts in mismatch repair [PMID 9504910]
Other statements:
- RFC1 (contributes to DNA clamp loader activity) [PMID 8995429]
- RFC1 (part of DNA replication factor C complex) [PMID 7651383]